Ketoconazole
Danio rerio, Comparative Toxicogenomics Database, MeSH D007654

Ketoconazole results in decreased expression of mRNA:
- cyp17a1, cyp19a1a, cyp3a65, hsd17b1, nr1i2 (PMID 31352099)

Interactions in context:
- [Ketoconazole co-treated with bisphenol A] results in decreased expression of CYP17A1 mRNA (PMID 31352099)
- [Ketoconazole co-treated with bisphenol A] affects the expression of CYP19A1A mRNA (PMID 31352099)
- [Ketoconazole co-treated with bisphenol A] results in decreased expression of CYP3A65 mRNA (PMID 31352099)
- [Ketoconazole co-treated with bisphenol A] results in increased expression of ESR1 mRNA (PMID 31352099)
- [Ketoconazole co-treated with bisphenol A] results in increased expression of ESR2B mRNA (PMID 31352099)
- [Ketoconazole co-treated with bisphenol A] results in decreased expression of HSD17B1 mRNA (PMID 31352099)
- [Ketoconazole co-treated with bisphenol A] results in decreased expression of NR1I2 mRNA (PMID 31352099)
- [Ketoconazole co-treated with bisphenol A] results in increased expression of VTG1 mRNA (PMID 31352099)

Effects on cell and tissue processes:
- Ketoconazole affects cellular response to chemical stimulus, in Hepatocytes, Cell Line, Intracellular Space (PMID 35608517)
- [Ketoconazole affects cellular response to chemical stimulus] which results in decreased abundance of Isotretinoin analog, in Hepatocytes, Cell Line, Intracellular Space (PMID 35608517)
- [Ketoconazole affects cellular response to chemical stimulus] which results in decreased metabolism of Tretinoin, in Hepatocytes, Cell Line, Intracellular Space (PMID 35608517)
- [[Ketoconazole affects cellular response to chemical stimulus] which results in decreased metabolism of Tretinoin] which results in increased abundance of Tretinoin, in Hepatocytes, Cell Line, Intracellular Space (PMID 35608517)
- [Ketoconazole affects cellular response to chemical stimulus] which results in increased abundance of Tretinoin, in Hepatocytes, Cell Line, Intracellular Space (PMID 35608517)
- [Ketoconazole affects cellular response to chemical stimulus] which results in increased metabolism of Isotretinoin analog, in Hepatocytes, Cell Line, Intracellular Space (PMID 35608517)
- [[Ketoconazole affects cellular response to chemical stimulus] which results in increased metabolism of Isotretinoin analog] which results in decreased abundance of Isotretinoin analog, in Hepatocytes, Cell Line, Intracellular Space (PMID 35608517)
- [Ketoconazole co-treated with bisphenol A] affects estrogen biosynthetic process, in Plasma (PMID 31352099)
- [[Ketoconazole co-treated with bisphenol A] affects estrogen biosynthetic process] which affects the abundance of Estradiol, in Plasma (PMID 31352099)
- [Ketoconazole co-treated with bisphenol A] results in decreased oviposition (PMID 31352099)
- [Ketoconazole co-treated with bisphenol A] results in decreased testosterone biosynthetic process, in Plasma (PMID 31352099)
